MNXR164061: E1 NEDD8-activating enzyme

Reaction: an [E1 NEDD8-activating enzyme]-L-cysteine + a [NEDD8] C-terminal glycine + ATP = an [E1 NEDD8-activating enzyme]-S-[NEDD8 protein]-yl-L-cysteine + diphosphate + AMP
Not balanced or not checked.
Compounds:
- an [E1 NEDD8-activating enzyme]-L-cysteine (MNXM1089788; metacycM:NEDD8-Activating-Enzyme-E1-L-cys), C3H5NOS*2, charge 0, SMILES [*]N[C@@H](CS)C([*])=O
- a [NEDD8] C-terminal glycine (MNXM1089789; metacycM:NEDD8-C-Terminal-Glycine), C2H3NO2*, charge -1, SMILES [*]NCC(=O)[O-]
- ATP (MNXM3; chebi:30616), C10H12N5O13P3, charge -4, SMILES NC1=NC=NC2=C1N=CN2[C@@H]1O[C@H](COP(=O)([O-])OP(=O)([O-])OP(=O)([O-])[O-])[C@@H](O)[C@H]1O
- an [E1 NEDD8-activating enzyme]-S-[NEDD8 protein]-yl-L-cysteine (MNXM1089821; metacycM:S-NEDD8-yl-NEDD8-E1-L-cysteine), C5H7N2O2S*3, charge 0, SMILES [*]NCC(=O)SC[C@H](N[*])C([*])=O
- diphosphate (MNXM11; chebi:33019), HO7P2, charge -3, SMILES [H]OP(=O)([O-])OP(=O)([O-])[O-]
- AMP (MNXM728294; chebi:456215), C10H12N5O7P, charge -2, SMILES NC1=NC=NC2=C1N=CN2[C@@H]1O[C@H](COP(=O)([O-])[O-])[C@@H](O)[C@H]1O
EC numbers: 6.2.1.64 (E1 NEDD8-activating enzyme)

The same reaction in each source database:
- MetaCyc RXN-18742: an [E1 NEDD8-activating enzyme]-L-cysteine + a [NEDD8] C-terminal glycine + ATP => an [E1 NEDD8-activating enzyme]-S-[NEDD8 protein]-yl-L-cysteine + AMP + diphosphate
